Text mining of the figure suggests these Homo sapiens genes: RBX1, STAT3, MLST8

Caption: Central Regulatory Axis for Metastatic Proteostasis The DCAF12–TRiC/CCT axis functions as a critical integrative hub in metastasis by coordinating the folding of cytoskeletal components (e.g., β‐actin and tubulin)—which enables force generation and mechanosignaling—and oncogenic signaling “software” (e.g., STAT3, Raptor, and mLST8). As previously demonstrated [13], CRL4‐DCAF12 ubiquitin ligase mediates non‐degradative ubiquitination of TRiC/CCT subunits, promoting their assembly into a hyper‐assembled state with enhanced folding capacity. This activation enables the synchronized maturation and stabilization of functional pro‐metastatic clients, thereby promoting both motility/invasion and activation of key proliferation, survival, and stemness pathways, including YAP, STAT3, and mTOR. By co‐opting proteostatic control, this axis acts as a master regulatory node that drives multiple stages of the metastatic cascade
Paper: Ubiquitination‐Driven Reprogramming of Proteostasis in Metastasis. Dongping Wei, et al. Adv Sci (Weinh). 2026 Feb;13(12). PMC12948194, F1
Pathway figure: Central Regulatory Axis for Metastatic Proteostasis The DCAF12–TRiC/CCT axis functions as a critical integrative hub in metastasis by coordinating the folding of cytoskeletal components (e
